Curated chemical-gene interactions, Comparative Toxicogenomics Database
Organism: Danio rerio

The compound results in increased expression of mRNA:
- cyp1a (PMID 27283969)

The compound results in increased expression of protein:
- cyp1a (PMID 29094189)

Interactions in context:
- [benz(a)anthracene co-treated with benzo(k)fluoranthene co-treated with the compound co-treated with chrysene co-treated with Benzo(a)pyrene] results in increased expression of AHRRB mRNA (PMID 27283969)
- [benz(a)anthracene co-treated with benzo(k)fluoranthene co-treated with the compound co-treated with chrysene co-treated with Benzo(a)pyrene] results in increased expression of CYP1A mRNA (PMID 27283969)
- [benz(a)anthracene co-treated with benzo(k)fluoranthene co-treated with the compound co-treated with chrysene co-treated with Benzo(a)pyrene] results in increased expression of GSTP1 mRNA (PMID 27283969)
- GSTP2 results in decreased susceptibility to [fluoranthene co-treated with the compound] (PMID 22269188)

Effects on cell and tissue processes:
- [the compound affects larval behavior] which affects chemosensory behavior (PMID 29094189)
- the compound affects larval behavior (PMID 29094189)
- [the compound affects larval behavior] which affects optomotor response (PMID 29094189)

Compound: benzo(b)fluoranthene (MeSH C006703)
